Organism: Ruegeria sp. (strain TM1040) (Silicibacter sp.)

Sub-pathway: O-acetyl-L-homoserine from L-homoserine
Step 1 of 1: Homoserine O-acetyltransferase, gene metAA (TM1040_1379), UniProt Q1GGV4, EC 2.3.1.31
  L-homoserine + acetyl-CoA = O-acetyl-L-homoserine + CoA [RHEA:13701]
  Location: Cytoplasm
  Function: Transfers an acetyl group from acetyl-CoA to L-homoserine, forming acetyl-L-homoserine.
  Evidence for the pathway: by sequence model

Pathway: L-methionine biosynthesis via de novo pathway (amino-acid biosynthesis) in Ruegeria sp. (strain TM1040) (Silicibacter sp.).
